A drug

[Properties]
- Formula: C16H17N3O4S
- Exact mass: 347.0940
- Mol weight: 347.39

[Efficacy]
- Antibacterial, Cell wall biosynthesis inhibitor

[Targets]
- penicillin binding protein

[Pathways of the targets]
- Peptidoglycan biosynthesis (ko00550)

[Class]
- Antibacterial
- DG01710  beta-Lactam antibiotic
- DG01714  Cephalosporin skeleton group
- DG01488  Cephem
- DG01774  First-generation cephalosporin

This drug is Cefalexin (JP18).
KEGG drug D00263
Also called: Cephalexin; Keflex (TN)

[Classification]
- Anatomical Therapeutic Chemical (ATC) classification > J ANTIINFECTIVES FOR SYSTEMIC USE > J01 ANTIBACTERIALS FOR SYSTEMIC USE > J01D OTHER BETA-LACTAM ANTIBACTERIALS > J01DB First-generation cephalosporins > J01DB01 Cefalexin
- USP drug classification > Antibacterials > Beta-lactam, Cephalosporins > Cephalexin
- Therapeutic category of drugs in Japan > 6  Agents against pathologic organisms and parasites > 61  Antibiotics > 613  Acting mainly on gram-positive and gram-negative bacteria > 6132  Cephem antibioitics
- Drug groups > Antibacterial > DG01710  beta-Lactam antibiotic > DG01714  Cephalosporin skeleton group > DG01488  Cephem > DG00548  Cephalexin
- Drug groups > Antibacterial > DG01774  First-generation cephalosporin > DG00548  Cephalexin
- Drug classes > Antibacterial > DG01488  Cephem
- Antimicrobials > Antibacterials > Cell wall biosynthesis inhibitor, beta-lactam > First-generation cephalosporin
- Drugs listed in the Japanese Pharmacopoeia > Chemicals

[Comment]
- Same as: C06895
- Therapeutic category: 6132
- ATC code: J01DB01
- Chemical structure group: DG00548
- Product (DG00548): D00263<JP> D00906<US>

[Cross-references]
- CAS: 15686-71-2
- PubChem: 7847329
- LigandBox: D00263
- NIKKAJI: J3.133J
